chitin biosynthesis

Organism: Saccharomyces cerevisiae S288C
Source: YeastPathways SGD 22.5

Identifier: PWY3O-15
Pathway class: Polysaccharide Biosynthesis
Linked pathways: chitin -> chitosan biosynthesis; UDP-N-acetyl-α-D-glucosamine -> UDP-N-acetylglucosamine biosynthesis
Evidence: author statement, experimental
References: PMID 16760306, 12228806, 2050738, 8257107

Summary:
Chitin, a linear polymer of N-acetyl glucosamine (GlcNAc) residues joined by beta-(1,4) linkages, is a minor but essential structural component of fungal cell walls. The majority (90%) of chitin in the cell wall is synthesized by chitin synthase III (CSIII), one of the three chitin synthases in S. cerevisiae (as reviewed in [PMID 8257107]). Each of the three chitin synthases (CSI, CSII, and CSIII) are nonessential, but the lack of all three leads to cell lethality ([PMID 2050738]). The genes encoding the catalytic subunits of CSI, CSII, and CSIII are CHS1, CHS2, and CHS3, respectively. Skt5p (Chs4/Cal2/Csd4) has been shown to physically interact with Chs3p, and is indispensable for its enzymatic activity in vivo ([PMID 17142567]). Chitin is deacetylated to form chitosan, a component of the yeast spore wall (ascospore).

Steps:
1. UDP-N-acetyl-α-D-glucosamine + chitin => UDP + chitin (EC 2.4.1.16; CHITIN-SYNTHASE-RXN)
   enzyme: chitin synthase, encoded by CHS3 (YBR023C)
   enzyme: chitin synthase 1, encoded by CHS1 (YNL192W)
   enzyme: chitin synthase III, gene not recorded (protein CPX-1719)
   enzyme: chitin synthase, encoded by CHS2 (YBR038W); cofactors: Mn2+, Mg2+, Co2+; inhibited by EDTA, obvatol, Cd2+, tetrahydroobvatol; evidence: experimental, PMID 18823281. Note: Chitin synthase was assayed using UDP-[U14C]-N-acetylglucosamine, with membrane preparations from Pichia pastoris or Escherichia coli in the reaction mixture [PMID 18823281].  The activity parameters shown here are for intact, recombinant CHS2 expressed in Pichia pastoris. Activity was dependent on divalent cations. HIghest activity was seen with Mn2+ and lesser activity with Mg2+ or Co2+ [PMID 18823281].  For obvatol, mixed competitive inhibiton with respect to UDP-N-acetyl-α-D-glucosamine was observed [PMID 11751772].

Genes (3): CHS3, CHS1, CHS2
